Pathway: dUMP biosynthesis
Organism: Azotobacter vinelandii (strain DJ / ATCC BAA-1303)

Class: Pyrimidine metabolism

Sub-pathway: dUMP from dCTP (dUTP route)
Step 1 of 2: dCTP deaminase, gene dcd (Avin_19300), UniProt C1DEF6, EC 3.5.4.13
  dCTP + H2O + H(+) = dUTP + NH4(+) [RHEA:22680]
  Evidence for the pathway: by sequence model
Step 2 of 2: Deoxyuridine 5'-triphosphate nucleotidohydrolase, gene dut (Avin_02920), UniProt C1DI55, EC 3.6.1.23
  dUTP + H2O = dUMP + diphosphate + H(+) [RHEA:10248]
  Cofactors: Mg(2+)
  Evidence for the pathway: by sequence model
